Source: MetaCyc pathway diagram

Processes:
1. acetyl-CoA + 2 gln => H+ + N-acetylglutaminylglutamine + H2O + coenzyme A
   catalysed by: Ngg
2. N-acetylglutaminylglutamine + gln => glu + N-acetylglutaminylglutamine amide
   catalysed by: AsnO

This is the pathway N-acetylglutaminylglutamine amide biosynthesis

Identifier: PWY-7054
